Reaction: ATP + Gsy2-654 <-> ADP + Gsy2-654 phosphorylated (SABIO-RK)

Saccharomyces cerevisiae: cyclin-dependent kinase (EC 2.7.11.22), PHO85 (P17157), PCL10 (P53124). Source: Substrate targeting of the yeast cyclin-dependent kinase Pho85p by the cyclin Pcl10p (PMID 10490639).
  - ATP + Gsy2-654 => ADP + Gsy2-654 phosphorylated; activated by Pcl10p; rate law Michaelis-Menten; recombinant; 30 °C; Vmax/Km(Gsy2-654) 5e-05 s^-1, concentration(ATP) 5e-05 M, concentration(unknown compound) 5e-08 M, concentration(Pcl10p) 2e-06 M, Km(Gsy2-654) 0.0027 M, Vmax 1.367e-07 M s^-1, concentration(Gsy2-654) 0 to 0.0025 M